# 5alpha-pregnan-17alpha-ol-3,20-dione:NADP+ Delta4-oxidoreductase
KEGG reaction R13215

## Equation
5alpha-Pregnan-17alpha-ol-3,20-dione + NADP+ <=> 17alpha-Hydroxyprogesterone + NADPH + H+

## Compounds
* NADPH (C00005, C21H30N7O17P3)
* NADP+ (C00006, C21H29N7O17P3)
* H+ (C00080, H)
* 17alpha-Hydroxyprogesterone (C01176, C21H30O3)
* 5alpha-Pregnan-17alpha-ol-3,20-dione (C22831, C21H32O3)

## Substrate-product pairs
* 17alpha-Hydroxyprogesterone / 5alpha-Pregnan-17alpha-ol-3,20-dione (RC00145)

## Pathways
* Steroid hormone biosynthesis (map00140)
* Metabolic pathways (map01100)

## Modules
* C19-Steroid hormone biosynthesis (androgen backdoor pathway), pregnenolone => androsterone => dihydrotestosterone (M00977)

## Enzymes
* 1.3.1.31 2-enoate reductase (EC 1.3.1.22)

## Orthologs
* 3-oxo-5-alpha-steroid 4-dehydrogenase 1 (SRD5A1, K12343): human SRD5A1
